T-box(Thr) regulon
Staphylococcus saprophyticus subsp. saprophyticus ATCC 15305, RegPrecise 3

Biological process: Amino acid metabolism
Effector: Thr-tRNA
Regulator family: RF00230
Regulog: T-box(Thr) - Staphylococcaceae
Regulator type: RNA regulatory element
Size: 1 genes in 1 operons
Method: comparative genomics reconstruction; positions are relative to the first gene's start codon

Regulated operons:
- thrS. Element: ATAATACGGAGACAA... at -303 (score 97). Genes: thrS (SSP1082): Threonyl-tRNA synthetase (EC 6.1.1.3).
